Reaction: H2O + 5,6-Dihydrothymine <-> 3-Ureidoisobutyrate (SABIO-RK)

Rattus norvegicus: dihydropyrimidinase (EC 3.5.2.2).
  - H2O + 5,6-Dihydrothymine => 3-Ureidoisobutyrate; pH 9.5, 30 °C; concentration(Mg2+) 0.005 M, Km(5,6-Dihydrothymine) 0.0002 M, Vmax 2.833e-05 mol s^-1 g^-1
Saccharomyces kluyveri: dihydropyrimidinase (EC 3.5.2.2), PYD2 (Q9P903). Source: PYD2 encodes 5,6-dihydropyrimidine amidohydrolase, which participates in a novel fungal catabolic pathway (PMID 10656811).
  - H2O + 5,6-Dihydrothymine => 3-Ureidoisobutyrate; pH 8, 30 °C; Km(5,6-Dihydrothymine) 0.000235 M, concentration(5,6-Dihydrothymine) 0.000125 to 0.0025 M, Vmax/Km(5,6-Dihydrothymine) 0.6867 s^-1, Vmax 9.5e-08 M s^-1